Candidate Homo sapiens genes, from OCR of the figure and alias matching: GC, FOXP3, TAM, ADO, CTLA4, CD4

Caption: TME comprising the tumor cells and various stromal cells in GC. They evade immune surveillance during GC progression by balancing energy requirements and in TME. Finally, the metabolites of TME impacts cancer-specific or related phenotypes. Apo E, apolipoprotein E; Ado, adenosine; Oxd, oxidation; PPP, pentose phosphate pathway; ROS, reactive oxygen species; TAM, tumor-associated macrophages.
Paper: Metabolic Reprogramming in Gastric Cancer: Trojan Horse Effect. Yu-Ling Bin, et al. Front Oncol. 2021;11:745209. PMC8790521, F2
Pathway figure: Metabolic Reprogramming in Gastric Cancer: Trojan Horse Effect
